Reaction: L-Noradrenalinequinone + H2O2 = (R)-noradrenaline + O2
Not balanced or not checked.
Compounds:
- L-Noradrenalinequinone (MNXM164872; sabiorkM:22732)
- H2O2 (MNXM732620; chebi:16240), H2O2, charge 0, SMILES [H]OO[H]
- (R)-noradrenaline (MNXM31869; chebi:72587), C8H12NO3, charge 1, SMILES [NH3+]C[C@H](O)C1=CC=C(O)C(O)=C1
- O2 (MNXM735438; chebi:15379), O2, charge 0, SMILES O=O

The same reaction in each source database:
- SABIO-RK: O2 + L-Noradrenaline = H2O2 + L-Noradrenalinequinone

Names: tyrosinase
EC numbers: 1.14.18.1 (tyrosinase)
Source identifiers: SABIO-RK 7340
MetaNetX MNXR133384
